One subsystem of OptFlux repository model iFap484, a genome-scale metabolic model of Faecalibacterium prausnitzii: 9 reactions and 8 genes.

1. aconitase (half-reaction A, Citrate hydro-lyase), EC 4.2.1.3
   Citrate_C6H8O7 ⇌ H2O_H2O + cis-Aconitate_C6H6O6  (cytosol)
   Genes: FAEPRAA2165_02141

2. aconitase (half-reaction B, Isocitrate hydro-lyase), EC 4.2.1.3
   H2O_H2O + cis-Aconitate_C6H6O6 ⇌ Isocitrate_C6H8O7  (cytosol)
   Genes: FAEPRAA2165_02141

3. isocitrate dehydrogenase (NADP), EC 1.1.1.42
   NADP+_C21H28N7O17P3 + Isocitrate_C6H8O7 ⇌ CO2_CO2 + NADPH_C21H30N7O17P3 + 2-Oxoglutarate_C5H6O5  (cytosol)
   Genes: FAEPRAA2165_00670

4. citrate synthase, EC 2.3.3.1
   H2O_H2O + Acetyl-CoA_C23H38N7O17P3S + Oxaloacetate_C4H4O5 → H+ + Citrate_C6H8O7 + Coenzyme A_C21H36N7O16P3S  (cytosol)
   Genes: FAEPRAA2165_00998

5. fumarase, EC 4.2.1.2
   H2O_H2O + Fumarate_C4H4O4 ⇌ L-Malate_C4H6O5  (cytosol)
   Genes: FAEPRAA2165_03471 and FAEPRAA2165_03472

6. succinate dehydrogenase, EC 1.3.99.1
   Succinate_C4H6O4 + NAD+_C21H27N7O14P2 ⇌ H+ + NADH_C21H29N7O14P2 + Fumarate_C4H4O4  (cytosol)
   Genes: FAEPRAA2165_02925 and FAEPRAA2165_03260 and FAEPRAA2165_03261

7. fumarate reductase, EC 1.3.99.1
   Fumarate_C4H4O4 + Menaquinol 8_C51H74O2 → Succinate_C4H6O4 + Menaquinone 8_C51H72O2  (cytosol)
   Genes: FAEPRAA2165_02925 and FAEPRAA2165_03260 and FAEPRAA2165_03261

8. succinate dehydrogenase (irreversible), EC 1.3.99.1
   Succinate_C4H6O4 + Ubiquinone-8_C49H74O4 → Fumarate_C4H4O4 + Ubiquinol-8_C49H76O4  (cytosol)
   Genes: FAEPRAA2165_02925 and FAEPRAA2165_03260 and FAEPRAA2165_03261

9. fumarate reductase, EC 1.3.99.1
   Fumarate_C4H4O4 + 2-Demethylmenaquinol 8_C50H72O2 → Succinate_C4H6O4 + 2-Demethylmenaquinone 8_C50H70O2  (cytosol)
   Genes: FAEPRAA2165_02925 and FAEPRAA2165_03260 and FAEPRAA2165_03261

Subsystem: TCA cycle I (prokaryotic)